Naip2 (MGI:MGI:1298226)
GO-CAM causal activity model. Organism: Mus musculus.

Annotated activities:
- Naip2 acts causally upstream of or within cellular response to estrogen stimulus (occurs in uterus; occurs in epithelial cell) [PMID 17901126]